Data on one enzyme class from the literature (BRENDA) (part 3 of 3)
Reaction: proteolytic degradation of proteins

Choi, E.; Kwon, K.; Lee, E. A single amino acid of a Salmonella virulence protein contributes to pathogenicity by protecting from the FtsH-mediated proteolysis (2015), FEBS Lett., 589, 1346-1351 .
Organisms: Salmonella enterica, Salmonella enterica 14028s
Substrates and products: MgtC mutant W226A -> ? (substrate is a virulence protein located at the inner mitochondrial membrane. A single substitution W226A promotes the FtsH-mediated proteolysis. The Trp residue is located at the very C-terminus of the cytoplasmic domain of the MgtC protein) [Salmonella enterica, Salmonella enterica 14028s]

Yang, Y.; Gunasekara, M.; Muhammednazaar, S.; Li, Z.; Hong, H. Proteolysis mediated by the membrane-integrated ATP-dependent protease FtsH has a unique nonlinear dependence on ATP hydrolysis rates (2019), Protein Sci., 28, 1262-1275 .
Organisms: Escherichia coli
Substrates and products: protein GlpG + H2O -> ? (helical bundle membrane protein, model membrane substrate)
Function: physiological function (dependence of degradation rates on ATP hydrolysis rates is highly nonlinear. At least, about 20 ATP hydrolysis events need to be accumulated per minute for degradation to occur, but once exceeding the threshold, FtsH tightly couples ATP hydrolysis to degradation in a highly cooperative manner (Hill coefficinet for ATP is 4-5). The degradation rates steeply increase and saturate at the ATP hydrolysis rates far below the maxima. During the steep increase, FtsH efficiently utilizes ATP hydrolysis for degradation, consuming only 40-60% of the total ATP cost measured at the maximal ATP hydrolysis rates)
Cloning: expression in Escherichia coli

Enzyme: EC 3.4.24.B17: FtsH endopeptidase.
Choi 2015, Names used: FtsH [Salmonella enterica]
Yang 2019, Protein: ftsH (P0AAI3)